Current and future perspectives of chimeric antigen receptors against glioblastoma
Current and future perspectives of chimeric antigen receptors against glioblastoma. Josephine Zhang, et al. Immunother Adv. 2022;2(1):ltac014. PMC9585667, F3

Expanding the function of GBM-directed CARs. Efforts to improve ACT against GBM can take different forms. Tandem CARs (TanCARs) can target two antigens simultaneously, something that can also be achieved by co-transduction of multiple individual CARs. Recent work has explored the possibility of generating CARs with non-scFv recognition domains. CARs using the CD27 or NKG2D ectodomains can target malignant cells expressing CD70 and NKG2DL, respectively. CARs using chlorotoxin (CLTX) as a binding motif have also been developed. Armored (or fourth generation) CARs aim to improve the effectiveness of ACT by engineering T cells so that, in addition to CARs, they express cytokines, BiTEs or cytokine receptors. Another approach is that of synNotch CARs, which repurpose elements of the Notch signalling pathway. A synNotch system can enable the controlled targeting of two antigens (AND gate), with the first CAR (red scFv) releasing the Notch intracellular domain upon antigen recognition, which in turn enables the production of a second CAR (blue scFv) recognizing a different antigen. Under this set up, the presence of both antigens is required to kill a target cell, reducing the risk of CAR T cells destroying healthy tissues.

Automatic matches of the figure's words to Homo sapiens gene names (unchecked): CASR, CXADR, PRKAR1A, SPG7, NR1I3, TRIM13, CXADRP1, CARS1, IL2, IL15, CD27
